L-kynurenine degradation in Aspergillus fumigatus (strain CBS 144.89 / FGSC A1163 / CEA10) (Neosartorya fumigata)

Class: Amino-acid degradation

Sub-pathway: L-alanine and anthranilate from L-kynurenine
Step 1 of 1: Kynureninase 1, gene bna5-1, UniProt B0XS72, EC 3.7.1.3
  L-kynurenine + H2O = anthranilate + L-alanine + H(+) [RHEA:16813]
  3-hydroxy-L-kynurenine + H2O = 3-hydroxyanthranilate + L-alanine + H(+) [RHEA:25143]
  Cofactors: pyridoxal 5'-phosphate
  Location: Cytoplasm
  Function: Catalyzes the cleavage of L-kynurenine (L-Kyn) and L-3-hydroxykynurenine (L-3OHKyn) into anthranilic acid (AA) and 3-hydroxyanthranilic acid (3-OHAA), respectively.
  Evidence for the pathway: by sequence model
Step 1 of 1: Kynureninase 2, gene bna5-2, UniProt B0Y6H2, EC 3.7.1.3
  L-kynurenine + H2O = anthranilate + L-alanine + H(+) [RHEA:16813]
  3-hydroxy-L-kynurenine + H2O = 3-hydroxyanthranilate + L-alanine + H(+) [RHEA:25143]
  Cofactors: pyridoxal 5'-phosphate
  Location: Cytoplasm
  Function: Catalyzes the cleavage of L-kynurenine (L-Kyn) and L-3-hydroxykynurenine (L-3OHKyn) into anthranilic acid (AA) and 3-hydroxyanthranilic acid (3-OHAA), respectively.
  Evidence for the pathway: by sequence model
